DNA repair map: G1 S CHECKPOINT
Atlas of Cancer Signalling Network. Organism: Homo sapiens.

The primary G1/S cell cycle checkpoint controls the commitment of eukaryotic cells to transition through the G1 phase to enter into the DNA synthesis S phase. Commitment to enter S-phase occurs through sequential phosphorylation of Rb by Cyclin D-CDK4/6 and Cyclin E-CDK2 permitting transcription of genes required for DNA replication. PMID:21340684 PMID:20457558 PMID:20182602 PMID:20066118 ======== References ========

Steps:
- ATM [Nucleus] => ATM {phosphorylated at S1981, phosphorylated at S367, phosphorylated at S1893, active} [Nucleus] (stimulated by MLH1:PMS2 [Nucleus], MSH2 {phosphorylated}:MSH6 {phosphorylated} [Nucleus]; catalysed by ATM [Nucleus], CDK5 [Nucleus]; Auto-phosphorylation of ATM in response to DNA DSB: Amplification of ATM auto-phosphorylation by the complex ATM:MRNcomplex:H2AX:MDC1CDK5 phosphorylates and activates ATM; PMID 16332722, 17303408, 12556884, 16858402, 19151707)
- ATR [Nucleus] => ATR {phosphorylated, active} [Nucleus] (stimulated by MLH1:PMS2 [Nucleus], MSH2 {phosphorylated}:MSH6 {phosphorylated} [Nucleus]; ATR binds stalled fork and phosphorylates CHK1 that activates checkpoint, stops cell cycle; PMID 16332722, 15136767)
- CHEK1 [Nucleus] => CHEK1 {phosphorylated, active} [Nucleus] (catalysed by ATM {phosphorylated at S1981, phosphorylated at S367, phosphorylated at S1893, active} [Nucleus], ATR {phosphorylated, active} [Nucleus], ATR {phosphorylated, active}:ATRIP [Nucleus]; modulated by BRCA1 {phosphorylated at S988, phosphorylated at S1387, phosphorylated at S1423, phosphorylated at S1497, phosphorylated at S1524, active} [Nucleus]; PMID 15485915)
- SIAH {active} [Nucleus] => SIAH {phosphorylated} [Nucleus] (catalysed by ATR {phosphorylated, active} [Nucleus], ATM {phosphorylated at S1981, phosphorylated at S367, phosphorylated at S1893, active} [Nucleus])
- CHEK2 [Nucleus] => CHEK2 {phosphorylated, active} [Nucleus] (catalysed by ATM {phosphorylated at S1981, phosphorylated at S367, phosphorylated at S1893, active} [Nucleus], ATR {phosphorylated, active} [Nucleus])
- CTIP [Nucleus] => CTIP {phosphorylated at S372, phosphorylated at T847, phosphorylated at S267} [Nucleus] (catalysed by ATR {phosphorylated, active} [Nucleus], ATM {phosphorylated at S1981, phosphorylated at S367, phosphorylated at S1893, active} [Nucleus]; Phosphorylation by ATM and ATR at T847, S327 Phosphorylation at S327 by ATM and ATR are essential for shift from A_NHEJ to HR Phosphorylation by CDC2(CDK1) in cell cycle dep manner to shift from C_NHEJ ot HR at: Ser 267 This phosphorylation allows resection that initiates HR and blocks binding of Ku70/Ku80 complex that initiates C_NHEJ. (for CDK-dep phosph), BRCA1 and CtIP interactions make shift from A_NHEJ and C_NHEJ toward HR Resected DNA in HR is a positive trigger for amplification of the HR pathway (positive loop): Only when CDKs are fully active, this fully activates HR during S and G2 phases:; PMID 19357644, 15485915, 19490890, 18716619, 20051983, 18511906)
- G1 phase [Nucleus] => S phase [Nucleus] (several steps; inhibited by ATM {phosphorylated at S1981, phosphorylated at S367, phosphorylated at S1893, active} [Nucleus], CTBP {phosphorylated at S181, phosphorylated at T179, phosphorylated at S185}:CTIP {phosphorylated at S372, phosphorylated at T847, phosphorylated at S267}:RB1 [Nucleus], CDK4,6*/CIP/KIP*/CycD (CDK4_6:CyclinD:CIP1_KIP1) {active} [Nucleus], H2AX*/PARP (H2AFX:PARP1) [Nucleus], PARP*/p53 (p53:PARP1) [Nucleus], CIP1_KIP1 [Nucleus], RB1:E2F1:BRCA1 {phosphorylated at S988, phosphorylated at S1387, phosphorylated at S1423, phosphorylated at S1497, phosphorylated at S1524} [Nucleus]; catalysed by CDK2/CycE (CDK2 {phosphorylated at T160}:CyclinE) {active} [Nucleus]; requires Repaired_DNA gene [Nucleus]; For inhibition of S-checkpoint by ATM: Inhibition of Sphase by MRE complex: By CycE*/CDK2: G1/S transition By CycD*/CDK2/CIp/KIP: checkpoint G1/S; PMID 16581787, 15175241, 17713585)
- CTBP [Nucleus] => CTBP {phosphorylated at S181, phosphorylated at T179, phosphorylated at S185} [Nucleus] (catalysed by ATR {phosphorylated, active} [Nucleus], ATM {phosphorylated at S1981, phosphorylated at S367, phosphorylated at S1893, active} [Nucleus]; PMID 9858600)
- BRCA1 [Nucleus] => BRCA1 {phosphorylated at S988, phosphorylated at S1387, phosphorylated at S1423, phosphorylated at S1497, phosphorylated at S1524, active} [Nucleus] (catalysed by ATR {phosphorylated, active} [Nucleus], ATM {phosphorylated at S1981, phosphorylated at S367, phosphorylated at S1893, active} [Nucleus], CHEK2 {phosphorylated, active} [Nucleus])
- PARP1 [Nucleus] => PARP1 {phosphorylated} [Nucleus] (catalysed by ATR {phosphorylated, active} [Nucleus], ATM {phosphorylated at S1981, phosphorylated at S367, phosphorylated at S1893, active} [Nucleus])
- PARP2 [Nucleus] => PARP2 {phosphorylated} [Nucleus] (catalysed by ATR {phosphorylated, active} [Nucleus], ATM {phosphorylated at S1981, phosphorylated at S367, phosphorylated at S1893, active} [Nucleus])
- p53 [Nucleus] => p53 {phosphorylated, acetylated, active} [Nucleus] (catalysed by CHEK1 {phosphorylated, active} [Nucleus], HIPK2 {phosphorylated, active} [Nucleus], CHEK2 {phosphorylated, active} [Nucleus], PCAF [Nucleus], CBP [Nucleus]; modulated by BRCA1 {phosphorylated at S988, phosphorylated at S1387, phosphorylated at S1423, phosphorylated at S1497, phosphorylated at S1524, active} [Nucleus]; PMID 19788416)
- MAX [Nucleus] + MYC [Nucleus] => MAX:MYC [Nucleus] (association; possibly inhibited by p53 {phosphorylated, acetylated, active} [Nucleus])
- CTBP {phosphorylated at S181, phosphorylated at T179, phosphorylated at S185} [Nucleus] + CTIP {phosphorylated at S372, phosphorylated at T847, phosphorylated at S267} [Nucleus] => CtBP*/CtIP (CTIP {phosphorylated at S372, phosphorylated at T847, phosphorylated at S267}:CTBP {phosphorylated at S181, phosphorylated at T179, phosphorylated at S185}) [Nucleus] (association)
- CTIP {phosphorylated at S372, phosphorylated at T847, phosphorylated at S267} [Nucleus] => CTIP {phosphorylated at S372, phosphorylated at T847, phosphorylated at S267, ubiquitinated at BRCA1-dep} [Nucleus] (catalysed by BRCA1 {phosphorylated at S988, phosphorylated at S1387, phosphorylated at S1423, phosphorylated at S1497, phosphorylated at S1524, active} [Nucleus]; BRCA1 ubiquitinates CtIP that allows propagation through G2 to M checkpoint; PMID 16818604, 19357644)
- p53 [Nucleus] => (degraded) (inhibited by BRCA1 {phosphorylated at S988, phosphorylated at S1387, phosphorylated at S1423, phosphorylated at S1497, phosphorylated at S1524, active} [Nucleus]; BRCA1 stabilises p53 and causes activation of p53-dependent DNA-repair genes and activation of checkpoint, but no apoptoss:; PMID 12024039, 12496474)
- PARP1 {phosphorylated} [Nucleus] => PARP1 [Nucleus]
- p53 [Nucleus] + PARP1 {phosphorylated} [Nucleus] => PARP*/p53 (p53:PARP1) [Nucleus] (association)
- CIP1_KIP1 [Nucleus] + PARP1 {phosphorylated} [Nucleus] => CIP/KIP*/PARP (CIP1_KIP1:PARP1) [Nucleus] (association)
- PARP1 [Nucleus] => PARP1 {phosphorylated at Ser782, phosphorylated at Ser786, phosphorylated at Ser785} [Nucleus] (catalysed by CDK5 [Nucleus]; Triple phosphorylation by CDK5 inhibits PARP1; PMID 21922195)
- PARP2 {phosphorylated} [Nucleus] => PARP2 [Nucleus]
- CTBP [Nucleus] => CTBP {phosphorylated at S422} [Nucleus] (catalysed by HIPK2 {phosphorylated, active} [Nucleus], JNK {phosphorylated, active} [Nucleus]; PMID 19788416)
- CTIP [Nucleus] => CTIP {ubiquitinated} [Nucleus] (modulated by SIAH {active} [Nucleus]; PMID 14654780)
- MYC [Nucleus] + MIZ1 {active} [Nucleus] => MYC/MIZ1 (PKMYT1 {phosphorylated}:MIZ1:MYC {active}) {active} [Nucleus] (association)
- CHEK1 gene [Nucleus] => CHEK1 mRNA [Nucleus] (transcription; BRIT1*/E2F1 complex activates BRCA1 and CHEK1 transcription during S-phase and G2/M checkpoints:; PMID 15220350, 18660752, 20376879)
- CHEK1 mRNA [Nucleus] => CHEK1 [Nucleus] (translation)
- MYC [Nucleus] + p107 [Nucleus] => MYC/p107 (MYC:p107) [Nucleus] (association; p107 interacts with c-Myc and inhibits c-Myc activity and G1/S propagation:; PMID 8076603)
- MYC [Nucleus] => MYC {acetylated} [Nucleus] (catalysed by PCAF [Nucleus], CBP [Nucleus]; Acetylation of c-Myc keeps it inactive and prevents G1/S propagation; PMID 15522869)
- BRCA1 [Nucleus] => BRCA1 {phosphorylated at S308} [Nucleus] (catalysed by AURCA [Nucleus])
- BRCA1 gene [Nucleus] => BRCA1 mRNA [Nucleus] (transcription; p53 inhibits BRCA1 expression, this is a negative loop as response to the up-regulation and stabilization of p53 by BRCA1: BRIT1*/E2F1 complex activates BRCA1 and CHEK1 transcription during S-phase and G2/M checkpoints:; PMID 10884389, 12496474, 15220350, 18660752)
- BRCA1 mRNA [Nucleus] => BRCA1 [Nucleus] (translation)
- BRCA1 [Nucleus] => BRCA1 {ubiquitinated} [Nucleus] (requires HSP90 [Nucleus]; HSP90 redirects BRCA1 to degradation, inhibits HR and G2/M chechpoint, increases sensitivity to cross-linking agents; PMID 22869732)
- FOXO [Nucleus] => FOXO [Nucleus] (catalysed by AKT [Nucleus])
- FOXO [Nucleus] => FOXO [Nucleus] (catalysed by CDK2/CycE (CDK2 {phosphorylated at T160}:CyclinE) {active} [Nucleus]; PMID 17038621, 15677884)

Genes: PKMYT1, MLH1, PMS2, MSH2, MSH6, ATR, ATRIP, CDK4, CDK6, CCND1, CCND2, CCND3, CDK2, CDKN1A, CDKN1B, CDKN1C, MAX, ZBTB17, MYC, RBL1, H2AX, TP53, RB1, E2F1, BRCA1, PARP1, RBBP8, CTBP1, CTBP2, CCNE1, CCNE2, CHEK1, FOXO1, FOXO3, FOXO4, FOXO6, AKT1, AKT2, AKT3, CDH2, CREBBP, CREB3, CREB5, KAT2A, KAT2B, EP300, CHEK2, MAPK8, MAPK9, MAPK10, DSN1, SIAH1, SIAH2, HIPK2, ATM, HSP90AA1, HSP90AB1, HSP90AA2P, HSP90B1, PARP2, CDK5

Outcomes and processes: S phase, G1 phase